Organism: Clostridium perfringens (strain SM101 / Type A)

Sub-pathway: D-glyceraldehyde 3-phosphate and glycerone phosphate from D-glucose
Step 2 of 4: Glucose-6-phosphate isomerase, gene pgi (CPR_2252), UniProt Q0SQS9, EC 5.3.1.9
  alpha-D-glucose 6-phosphate = beta-D-fructose 6-phosphate [RHEA:11816]
  Location: Cytoplasm
  Function: Catalyzes the reversible isomerization of glucose-6-phosphate to fructose-6-phosphate.
  Evidence for the pathway: by sequence model

Sub-pathway: D-glyceraldehyde 3-phosphate from glycerone phosphate
Step 1 of 1: Triosephosphate isomerase, gene tpiA (CPR_1299), UniProt Q0STD6, EC 5.3.1.1
  D-glyceraldehyde 3-phosphate = dihydroxyacetone phosphate [RHEA:18585]
  Location: Cytoplasm
  Function: Involved in the gluconeogenesis. Catalyzes stereospecifically the conversion of dihydroxyacetone phosphate (DHAP) to D-glyceraldehyde-3-phosphate (G3P).
  Evidence for the pathway: by sequence model

Sub-pathway: pyruvate from D-glyceraldehyde 3-phosphate
Step 2 of 5: Phosphoglycerate kinase, gene pgk (CPR_1300), UniProt Q0STD5, EC 2.7.2.3
  (2R)-3-phosphoglycerate + ATP = (2R)-3-phospho-glyceroyl phosphate + ADP [RHEA:14801]
  Location: Cytoplasm
  Evidence for the pathway: by sequence model
Step 3 of 5: 2,3-bisphosphoglycerate-independent phosphoglycerate mutase, gene gpmI (CPR_1298), UniProt Q0STD7, EC 5.4.2.12
  (2R)-2-phosphoglycerate = (2R)-3-phosphoglycerate [RHEA:15901]
  Cofactors: Mn(2+)
  Evidence for the pathway: by sequence model
Step 4 of 5: Enolase, gene eno (CPR_1295), UniProt Q0STE0, EC 4.2.1.11
  (2R)-2-phosphoglycerate = phosphoenolpyruvate + H2O [RHEA:10164]
  Cofactors: Mg(2+)
  Location: Cytoplasm. Secreted. Cell surface
  Function: Catalyzes the reversible conversion of 2-phosphoglycerate (2-PG) into phosphoenolpyruvate (PEP). It is essential for the degradation of carbohydrates via glycolysis.
  Evidence for the pathway: by sequence model

Pathway: glycolysis (carbohydrate degradation) in Clostridium perfringens (strain SM101 / Type A).
